Organism: Caenorhabditis elegans

Components:
tac-1 (Transforming acid coiled-coil-containing protein 1, UniProt G5ECG0)
zyg-9 (Zygote defective protein 9, UniProt G5EEM5)

Evidence: physical interaction evidence used in manual assertion (ECO:0000353); intact:EBI-2912701
References: PMID 12956950, PMID 17666432, PMID 12956952

Complex: Zyg-9/Tac-1 complex
Complex Portal accession: CPX-372
Also called: Tac-1/Zyg-9 complex

Microtubule stabilizing complex that functions during the early stages of embryonic development to regulate microtubule assembly throughout the cell cycle. Specifically, the complex is required for the formation and growth of astral microtubules and spindle microtubles during mitotic spindle assembly. Thought to function in a partially redundant manner with the Tac-1/Zyg-8 complex to regulate microtubule assembly and processes during interphase, mitosis and meiosis in one-cell stage embryos. The complex directly binds to centosomes throughout the cell cycle and the kinetochore of metaphase and early anaphase chromosomes. At anaphase, the complex is required for mitotic spindle positioning in one-cell stage embryos.

Gene Ontology: mitotic spindle astral microtubule (GO:0061673); mitotic spindle microtubule (GO:1990498); centrosome (GO:0005813); kinetochore binding (GO:0043515); microtubule binding (GO:0008017); microtubule binding (GO:0008017); centrosome (GO:0005813); microtubule-based process (GO:0007017); microtubule-based process (GO:0007017); meiotic spindle (GO:0072687); mitotic spindle microtubule (GO:1990498)